Compound: Archangelicin
KEGG compound C09116

Properties
  Formula: C24H26O7
  Exact mass: 426.1679
  Mol weight: 426.46

Classification
  Phytochemical compounds > Phenylpropanoids > Coumarins > Furanocoumarins

Cross-references
  CAS: 2607-56-9
  PubChem: 11308
  KNApSAcK: C00002451
  NIKKAJI: J14.364B
